N-(9Z-hexadecenoyl) ethanolamine + H2O = (9Z)-hexadecenoate + ethanolamine
Rhea reaction RHEA:35563

Left side:
- N-(9Z-hexadecenoyl) ethanolamine [palmitoleoyl ethanolamide]: CHEBI:71465; formula C18H35NO2, charge 0; SMILES CCCCCC/C=C\CCCCCCCC(=O)NCCO
- H2O [water]: CHEBI:15377; formula H2O, charge 0; SMILES O
Right side:
- (9Z)-hexadecenoate [palmitoleate]: CHEBI:32372; formula C16H29O2, charge -1; SMILES CCCCCC/C=C\CCCCCCCC(=O)[O-]
- ethanolamine [ethanolaminium(1+)]: CHEBI:57603; formula C2H8NO, charge 1; SMILES [NH3+]CCO
Reaction SMILES (left to right): CCCCCC/C=C\CCCCCCCC(=O)NCCO.[H]O[H]>>CCCCCC/C=C\CCCCCCCC(=O)[O-].[NH3+]CCO
Status: approved, chemically balanced.
Specific form of: an N-acylethanolamine + H2O = ethanolamine + a fatty acid (RHEA:39995)

Enzymes curated in Swiss-Prot (5 proteins, 5 organisms):
- Caenorhabditis elegans: faah-1, Fatty acid amide hydrolase 1 (Q17449; physiological direction left-to-right; experimental; PMID:21562563)
- Mus musculus (Mouse): Faah, Fatty-acid amide hydrolase 1 (O08914; physiological direction left-to-right; experimental; PMID:15533037)
- Homo sapiens (Human): FAAH, Fatty-acid amide hydrolase 1 (O00519; physiological direction left-to-right; by similarity)
- Rattus norvegicus (Rat): Faah, Fatty-acid amide hydrolase 1 (P97612; physiological direction left-to-right; by similarity)
- Sus scrofa (Pig): FAAH, Fatty-acid amide hydrolase 1 (Q9TUI8; physiological direction left-to-right; by similarity)

Literature: PMID:15533037, PMID:21562563
